OR10W1 (olfactory receptor, family 10, subfamily W, member 1)
Signalling relations curated in SPIKE. Organism: Homo sapiens.

- Member of: Olfactory receptors-F10 (family)